DHFR (Homo sapiens): relations recorded in PathBank
The pairs below are inferred automatically from reactions and complexes. Any citations are for those, not for the pair itself.

DHFR catalyses a step that follows the step catalysed by ATIC [PMID 6504041, 9378707, 11948179, 14966129]; GART.
DHFR catalyses a step that precedes the step catalysed by ATIC [PMID 6504041, 9378707, 11948179, 14966129].